Fabrication of Core–Shell-Structured Organic–Inorganic Hybrid Nanocatalyst for the Expedient Synthesis of Polysubstituted Oxazoles via Tandem Oxidative Cyclization Pathway
PMC6640917
